Genetic Modulation of the Erythrocyte Phenotype Associated with Retinopathy of Prematurity—A Multicenter Portuguese Cohort Study
Genetic Modulation of the Erythrocyte Phenotype Associated with Retinopathy of Prematurity—A Multicenter Portuguese Cohort Study. Mariza Fevereiro-Martins, et al. Int J Mol Sci. 2023 Jul;24(14):11817. PMC10380881, F1

Overview of the one-carbon metabolic pathways. The one-carbon metabolism includes the folate and methionine cycles. Dietary folate gives rise to THF, a one-carbon (methyl groups) acceptor. THF accepts one-carbon units from amino acids such as serine. The resulting methylated THF provides one-carbon units for important cellular functions, such as nucleic acid synthesis and methylation reactions through the methionine recycling pathway. Enzymes (in red bold): DHFR, dihydrofolate reductase; MTHFD, methylenetetrahydrofolate dehydrogenase; MTHFR, methylenetetrahydrofolate reductase; MTR, methionine synthase; MTRR, methionine synthase reductase; SHMT, serine hydroxyl methyltransferase; TYMS, thymidylate synthase; MAT, methionine adenosyl transferase; HMTs, histone methyltransferases; DNMTs, DNA methyltransferases; AHCY, S-adenosyl-L-homocysteine hydrolase; TET, ten-eleven translocation enzymes; KDM1A, lysine-specific histone demethylase 1A; CBS, cystathionine beta-synthase; CGL, cystathionine gamma-lyase. Metabolites: DHF, dihydrofolate; THF, tetrahydrofolate; 10-formylTHF, 10-formyl tetrahydrofolate; 5,10-CH2-THF, 5,10-methylenetetrahydrofolate; 5-CH3-THF, 5-methyltetrahydrofolate; Met, methionine; SAM, S-adenosylmethionine; SAH, S-adenosylhomocysteine; Hcy, homocysteine; dUMP, deoxyuridine monophosphate; dTMP, deoxythymidine monophosphate; Cyst, cysteine; GSH, glutathione. Cofactors: B6, vitamin B6; B12, vitamin B12; riboflavin, vitamin B2.

Possible Homo sapiens genes, matched automatically to the figure's text: MTHFR, TYMS, DHFR, MTR, MTRR, AHCY, CBS, KDM1A
